Target: α1D-adrenoceptor
Class: G protein-coupled receptor
Family: Adrenoceptors
Genes: human ADRA1D; mouse Adra1d; rat Adra1d

Ligands:
- Endogenous: (-)-adrenaline (agonist, full agonist; pKi 5.3-7.2; human; PMID 7651358, 8564227, 34355529)
- Endogenous: (-)-adrenaline (agonist, full agonist; pKi 6.3; rat; PMID 7969082)
- Endogenous: (-)-noradrenaline (agonist, full agonist; pKi 5.5-7.4; human; PMID 7651358, 8564227, 34355529)
- Endogenous: (-)-noradrenaline (agonist, full agonist; pKi 6.3; rat; PMID 7969082)
- Approved drug: (-)-adrenaline (agonist, full agonist; pEC50 7.7; human; PMID 34355529)
- Approved drug: (-)-noradrenaline (agonist, full agonist; pEC50 7.8; human; PMID 34355529)
- Approved drug: clonidine (agonist; pKi 5.6; human; PMID 34355529)
- Approved drug: clonidine (agonist, full agonist; pKi 6.9; rat; PMID 7969082)
- Approved drug: corbadrine (agonist, full agonist; pKi 5.6; rat; PMID 7969082)
- Approved drug: methoxamine (agonist, full agonist; pKi 4.5; rat; PMID 7969082)
- Approved drug: methoxamine (agonist, full agonist; pEC50 5.4; human; PMID 34355529)
- Approved drug: methoxamine (agonist, full agonist; pKi 3.8-4.9; human; PMID 7651358, 34355529)
- Approved drug: oxymetazoline (agonist, partial agonist; pKi 5.3-6.4; human; PMID 7651358, 8719417, 34355529)
- Approved drug: oxymetazoline (agonist, partial agonist; pKi 6.2; rat; PMID 7969082)
- Approved drug: oxymetazoline (agonist, partial agonist; pEC50 5.6; human; PMID 34355529)
- Approved drug: phenylephrine (agonist, full agonist; pKi 5.9; rat; PMID 7969082)
- Approved drug: phenylephrine (agonist, full agonist; pKi 4.7; human; PMID 34355529)
- Approved drug: phenylephrine (agonist, full agonist; pEC50 7.2; human; PMID 34355529)
- Approved drug: xylometazoline (agonist; pKi 6.0; rat; PMID 7969082)
- Approved drug: alfuzosin (antagonist; pKi 7.7-8.4; human; PMID 10812954, 32608144)
- Approved drug: clozapine (antagonist; pKi 7.7; human; PMID 11459121)
- Approved drug: cyproheptadine (antagonist; pKi 6.9; human; PMID 11459121)
- Approved drug: dapiprazole (antagonist; pKi 8.4; human; PMID 32608144)
- Approved drug: doxazosin (antagonist; pKi 8.3-9.1; human; PMID 32608144)
- Approved drug: indoramin (antagonist; pKi 6.3-6.7; human; PMID 9249248, 32608144)
- Approved drug: ketanserin (antagonist; pKi 7.8; human; PMID 11459121)
- Approved drug: labetalol (antagonist, non-selective; pKi 6.1-6.6; human; PMID 32608144)
- Approved drug: mianserin (antagonist; pKi 7.5; human; PMID 11459121)
- Approved drug: olanzapine (antagonist; pA2 6.4; rat; PMID 18542932)
- Approved drug: phenoxybenzamine (antagonist; pKi 8.4; human; non-competitive antagonist; PMID 32608144)
- Approved drug: phentolamine (antagonist, inverse agonist; pKi 6.8-7.8; human; PMID 7651358, 32608144)
- Approved drug: prazosin (antagonist, inverse agonist; pKi 9.1-10.2; human; PMID 9249248, 7651358, 10369480, 32608144)
- Approved drug: risperidone (antagonist; pKi 7.4; human; PMID 11459121)
- Approved drug: silodosin (antagonist; pKi 6.9-8.7; human; PMID 7651358, 32608144)
- Approved drug: tamsulosin (antagonist; pKi 9.2-10.2; human; PMID 9249248, 7651358, 10369480, 32608144)
- Approved drug: terazosin (antagonist; pKi 7.7-8.6; human; PMID 9379432, 32608144)
- (+)-adrenaline (agonist, full agonist; pKi 6.0; human; PMID 7651358)
- 6-fluoro-noradrenaline (agonist, full agonist; pKi 6.0; rat; PMID 7969082)
- NS-49 (agonist, partial agonist; pKi 5.4; human; PMID 8719417)
- SKF 89748 (agonist, full agonist; pKi 6.1; rat; PMID 7969082)
- St 587 (agonist; pKi 6.5; rat; PMID 7969082)
- amidephrine (agonist, full agonist; pKi 4.2; rat; PMID 7969082)
- cirazoline (agonist, full agonist; pKi 6.9; rat; PMID 7969082)
- cirazoline (agonist, full agonist; pEC50 6.9; human; PMID 34355529)
- cirazoline (agonist, full agonist; pKi 5.5; human; PMID 34355529)
- indanidine (agonist, full agonist; pKi 5.5; rat; PMID 7969082)
- (+)-cyclazosin (antagonist, inverse agonist; pKi 7.6; rat; PMID 8917649)
- (+)-cyclazosin (antagonist, inverse agonist; pKi 8.5-9.9; human; PMID 8917649, 32608144)
- (S)-41 (antagonist; pKi 9.5; human; PMID 28800452)
- 5-methylurapidil (antagonist; pKi 5.6-8.0; human; PMID 9249248, 7651358, 11459121, 32608144)
- A-119637 (antagonist; pKi 9.6; human; PMID 11354357)
- A-119637 (antagonist; pKi 9.7; rat; PMID 11354357)
- A-123189 (antagonist; pKi 9.5; human; PMID 11354357)
- A-123189 (antagonist; pKi 9.8; rat; PMID 11354357)
- BMY-7378 (antagonist; pKi 9.0; rat; PMID 11354357)
- BMY-7378 (antagonist, selective; pKi 8.6-9.1; human; PMID 11459121, 11354357, 32608144)
- HEAT (BE2254) (antagonist; pKd 9.5; human; PMID 7651358)
- KMUP-1 (antagonist; pKi 7.7; rat; PMID 17639498)
- MT-1207 (antagonist; pIC50 8.9; human; PMID 38968440)
- MT-1207 (antagonist; pKi 9.2; human; PMID 38968440)
- NAN 190 (antagonist; pKi 9.2; human; PMID 11459121)
- RS-100329 (antagonist; pKi 7.6-7.9; human; PMID 10369480, 32608144)
- RS-17053 (antagonist; pKi 6.8-7.8; human; PMID 9249248, 32608144)
- RX18 (antagonist; pEC50 9.1; rat; PMID 24992070)
- RX18 (antagonist; pKi 10.2; human; PMID 24992070)
- Ro-70-0004 (antagonist; pKi 7.2; human; PMID 10369480)
- S(+)-niguldipine (antagonist; pKi 5.9-7.4; human; PMID 9249248, 7651358, 32608144)
- SKF 105854 (antagonist; pKi 7.1; human; PMID 7568329)
- SNAP5089 (antagonist; pKi 5.7; human; PMID 32608144)
- WB 4101 (antagonist; pKi 8.6-9.6; human; PMID 9249248, 7651358, 32608144)
- [125I]HEAT (BE2254) (antagonist; pKd 9.5-9.9; human; PMID 7651358, 7815325)
- [3H]prazosin (antagonist; pKi 8.7; human; PMID 32608144)
- dibenamine (antagonist; pKi 7.4; human; non-competitive antagonist; PMID 32608144)
- ritanserin (antagonist; pKi 7.8; human; PMID 11459121)
- spiperone (antagonist; pKi 8.1; human; PMID 11459121)
- spiroxatrine (antagonist; pKi 7.9; human; PMID 11459121, 32608144)
- upidosin (antagonist; pKi 7.8; human; PMID 9249248)